# galanin
Organism: Homo sapiens
Source: HGNC, functional category of intercellular communication
Parent category: receptor

Members (3):
1. GALR1, GALR2, GALR3